MNXR109768: nucleoside oxidase (H2O2-forming)

Reaction: adenosine (MNXM1105760) + O2 (MNXM735438) = 5'-dehydroadenosine (MNXM2197) + H2O2 (MNXM732620)
Mass and charge balanced.
Compounds:
- adenosine (MNXM1105760; chebi:16335), C10H13N5O4, charge 0, SMILES NC1=NC=NC2=C1N=CN2[C@@H]1O[C@H](CO)[C@@H](O)[C@H]1O
- O2 (MNXM735438; chebi:15379), O2, charge 0, SMILES O=O
- 5'-dehydroadenosine (MNXM2197; chebi:1958), C10H11N5O4, charge 0, SMILES NC1=NC=NC2=C1N=CN2[C@@H]1O[C@H](C=O)[C@@H](O)[C@H]1O
- H2O2 (MNXM732620; chebi:16240), H2O2, charge 0, SMILES [H]OO[H]
EC numbers: 1.1.3.39 (nucleoside oxidase (H2O2-forming))

The same reaction in each source database:
- KEGG R05696: Adenosine + Oxygen <=> 5'-Dehydroadenosine + Hydrogen peroxide
- MetaCyc RXN-11786 (nucleoside oxidase (H2O2-forming)): adenosine + dioxygen => 5'-dehydroadenosine + hydrogen peroxide
- Rhea 18185: adenosine + O2 = 5'-dehydroadenosine + H2O2
- ModelSEED rxn03966 (R05696; nucleoside oxidase (H2O2-forming)): O2 + Adenosine = H2O2 + 5'-Dehydroadenosine
